FACT complex
Organism: Schizosaccharomyces pombe 972h-
Complex Portal accession: CPX-26533
Also called: yeast facilitator of chromatin transactions; Pob3-Spt16 complex; yFACT; yeast facilitator of chromatin transcription

A heterodimeric H2A-H2B histone chaperone, that helps reorganize nucleosomes in an ATP independent fashion. It promotes histone removal, deposition and replacement on chromatin. Due to its role in chromatin dynamics, it has a role in many cellular processes related to chromatin: DNA replication, DNA damage and repair, transcription initiation and elongation.

Gene Ontology: DNA replication-dependent chromatin assembly (GO:0006335); DNA-dependent DNA replication (GO:0006261); FACT complex (GO:0035101); nucleosome organization (GO:0034728)

Components:
- spt16 (FACT complex subunit spt16, UniProt O94267)
- pob3 (FACT complex subunit pob3, UniProt O94529)

Evidence: biological system reconstruction evidence based on inference from background scientific knowledge used in manual assertion (ECO:0005547)
References: PMID 38479839, PMID 17614284